Organism: Marinomonas sp. (strain MWYL1)

Sub-pathway: glycine from L-threonine
Step 1 of 2: L-threonine 3-dehydrogenase, gene tdh (Mmwyl1_3793), UniProt A6W1W3, EC 1.1.1.103
  L-threonine + NAD(+) = (2S)-2-amino-3-oxobutanoate + NADH + H(+) [RHEA:13161]
  Cofactors: Zn(2+)
  Location: Cytoplasm
  Evidence for the pathway: by sequence model

Pathway: L-threonine degradation via oxydo-reductase pathway (amino-acid degradation) in Marinomonas sp. (strain MWYL1).
